zilascorb
Homo sapiens, Comparative Toxicogenomics Database, MeSH C070680

Effects on cell and tissue processes:
- zilascorb results in increased apoptotic process, in Leukocytes, Cell Line, Tumor (PMID 9252655)
